# ezrA

Organism: Bacillus subtilis 168
Source: DBTBS 4.1

Genes
Genes Synonyms Direction Genome position Function COG ID
ezrA ytwP - 3029729..3031417 COG4477D

Operon evidence: Genome analysis; upstream and downstream gene are on the opposite strand
Reference: Lapidus A, et al. (1997), Genbank AF008220

Promoters

Binding factor Regulation Location Absolute position Binding seq.(cis-element) Experimental evidence
SigA Promoter -58:+20 3031494..3031571 GCACAAAAAGTTTTTGATTTCTGGTCAAAAAATGTTTGTTACATGGTATCATAATAACAATGAAAACGACAGTTTTTC Chung KM, et al. (2004): PE RG
SigA Promoter -55:+20 3031469..3031543 AAAATGTTTGTTACATGGTATCATAATAACAATGAAAACGACAGTTTTTCTCAATACATATCCTGAAATCTTTCT Chung KM, et al. (2004): PE RG

Terminator

Terminator sequence Absolute position Position from stop codon Free energy [kcal/mol] Downstream of
AAAAAGAGCCCGCAGTGTAATGAGCAGGCTCTTTTTTTATTACAAA
     >>>>>>>>          <<<<<<<<
3029683..3029708
21..46
-11.7
ezrA
